# yfkQ to yfkT operon

Organism: Bacillus subtilis 168
Source: SubtiWiki

Genes in order:
1. yfkQ (BSU_07790): part of the YfkQ-YfkR-YfkT germinant receptor
2. yfkR (BSU_07780): part of the YfkQ-YfkR-YfkT germinant receptor
3. yfkS (BSU_07770): D protein for the YfkQ-YfkR-YfkT germinant receptor
4. yfkT (BSU_07760): part of the YfkQ-YfkR-YfkT germinant receptor

Sigma factor: sigB, sigG
